# Cebpb (CCAAT/enhancer binding protein beta)

Organism: Mus musculus
Source: TRRUST v2
Content: regulatory links found by sentence-based text mining and checked by hand

Activated targets (15):
- Bcl2 (B cell leukemia/lymphoma 2): PMID 21813505
- Cebpa (CCAAT/enhancer binding protein alpha): PMID 19663997, 16431920
- Clu (clusterin): PMID 21464964
- Csf3 (colony stimulating factor 3 (granulocyte)): PMID 21455770, 7513199
- Fos (Fos proto-oncogene, AP-1 transcription factor subunit): PMID 15860545, 11278638, 18180320
- Foxf1 (forkhead box F1): PMID 16144835
- Gsta2 (glutathione S-transferase, alpha 2 (Yc2)): PMID 15870285
- H2-K1 (histocompatibility 2, K1, K region): PMID 12184911
- Il1b (interleukin 1 beta): PMID 14670622, 16399630, 16867259
- Pck1 (phosphoenolpyruvate carboxykinase 1, cytosolic): PMID 10224054, 12560325
- Pparg (peroxisome proliferator activated receptor gamma): PMID 16431920, 23178591
- Ppargc1a (peroxisome proliferative activated receptor, gamma, coactivator 1 alpha): PMID 19491401
- Ptgs2 (prostaglandin-endoperoxide synthase 2): PMID 10841183, 14552705, 10652293, 11278846, 17996688, 18650268, 20506344, 9561442
- Serpine1 (serine (or cysteine) peptidase inhibitor, clade E, member 1): PMID 17197388
- Ucp1 (uncoupling protein 1 (mitochondrial, proton carrier)): PMID 15762841, 19491401

Repressed targets (4):
- Csf1r (colony stimulating factor 1 receptor): PMID 11866474
- Scgb1a1 (secretoglobin, family 1A, member 1): PMID 14500549
- Runx2 (runt related transcription factor 2): PMID 17579210, 21612856
- Myc (Myc proto-oncogene, bHLH transcription factor): PMID 21098707

Targets, direction not stated (23):
- Abl1 (Abl proto-oncogene 1, non-receptor tyrosine kinase): PMID 19563810
- Abl2 (ABL proto-oncogene 2, non-receptor tyrosine kinase): PMID 19563810
- Alb (albumin): PMID 10542249
- Aldh3a1 (aldehyde dehydrogenase family 3, subfamily A1): PMID 10591537
- Atf3 (activating transcription factor 3): PMID 16326703
- Bglap (bone gamma carboxyglutamate protein): PMID 15713650
- Btg2 (BTG anti-proliferation factor 2): PMID 21292824
- Ccn1 (cellular communication network factor 1): PMID 21292824
- Cdkn1a (cyclin dependent kinase inhibitor 1A): PMID 11733516
- Cr2 (complement receptor 2): PMID 19487031
- Csn2 (casein beta): PMID 11726661
- Cxcr4 (C-X-C motif chemokine receptor 4): PMID 23966000
- Hgf (hepatocyte growth factor): PMID 9315634
- Id2 (inhibitor of DNA binding 2): PMID 15809228
- Il5ra (interleukin 5 receptor, alpha): PMID 19231596
- Il6 (interleukin 6): PMID 1730090
- Insr (insulin receptor): PMID 12665574
- Mafb (MAF bZIP transcription factor B): PMID 19440205
- Ptgs1 (prostaglandin-endoperoxide synthase 1): PMID 9561442
- Slc10a1 (solute carrier family 10 (sodium/bile acid cotransporter family), member 1): PMID 14701722
- Snrpn (small nuclear ribonucleoprotein N): PMID 15361068
- Socs3 (suppressor of cytokine signaling 3): PMID 21292824
- Trp53 (transformation related protein 53): PMID 11733516
